One subsystem of iEcHS_1320, a genome-scale metabolic model of Escherichia coli HS: 11 reactions and 28 genes.

1. Acetate kinase, EC 2.7.2.15, 2.7.2.1
   Acetate + ATP ⇌ Acetyl phosphate + ADP  (cytosol)
   Genes: tdcD or ackA or purT

2. Phosphotransacetylase, EC 2.3.1.8
   Acetyl-CoA + Phosphate ⇌ Acetyl phosphate + Coenzyme A  (cytosol)
   Genes: pta1 or pta2

3. Acetyl-CoA synthetase, EC 6.2.1.1
   Acetate + ATP + Coenzyme A → Acetyl-CoA + AMP + Diphosphate  (cytosol)
   Genes: acsA

4. Acetaldehyde dehydrogenase (acetylating), EC 1.2.1.10
   Acetaldehyde + Coenzyme A + Nicotinamide adenine dinucleotide ⇌ Acetyl-CoA + H+ + Nicotinamide adenine dinucleotide - reduced  (cytosol)
   Genes: mhpF or adhE

5. Pyruvate synthase
   Coenzyme A + 2 Flavodoxin semi oxidized + Pyruvate ⇌ Acetyl-CoA + CO2 + 2 Flavodoxin reduced + H+  (cytosol)
   Genes: (fldA and ydbK) or (fldB and ydbK)

6. Alcohol dehydrogenase (ethanol), EC 1.1.1.71, 1.1.1.1
   Ethanol + Nicotinamide adenine dinucleotide ⇌ Acetaldehyde + H+ + Nicotinamide adenine dinucleotide - reduced  (cytosol)
   Genes: EcHS_A1563 or adhE or adhC

7. D-lactate dehydrogenase, EC 1.1.1.28
   D-Lactate + Nicotinamide adenine dinucleotide ⇌ H+ + Nicotinamide adenine dinucleotide - reduced + Pyruvate  (cytosol)
   Genes: dld or idhA

8. Pyruvate formate lyase, EC 2.3.1.54
   Coenzyme A + Pyruvate → Acetyl-CoA + Formate  (cytosol)
   Genes: (pflA and pflB1) or (EcHS_A4185 and EcHS_A4186) or ((pflA and pflB1) and grcA)

9. Formate-hydrogen lyase
   Formate + H+ → CO2 + Hydrogen  (cytosol)
   Genes: fdhF and hycG and hycF and EcHS_A2621 and hycD and hycC and hycB Closed in the default model.

10. Pyruvate flavodoxin oxidoreductase, EC 1.2.7.-, 1.2.7.1
   Coenzyme A + Flavodoxin (oxidized) - obsolete + H+ + Pyruvate → Acetyl-CoA + CO2 + Flavodoxin (reduced) - obsolete  (cytosol)
   Genes: (fldA and ydbK) or (fldB and ydbK)

11. Oxaloacetate decarboxylase, EC 4.1.1.3, 1.1.1.38, 1.1.1.40
   H+ + Oxaloacetate → CO2 + Pyruvate  (cytosol)
   Genes: eda

Genes: mhpF, adhE, tdcD, ackA, purT, acsA, EcHS_A1563, adhC, fdhF, hycG, hycF, EcHS_A2621, hycD, hycC, hycB, dld, idhA, eda, pflA, pflB1, EcHS_A4185, EcHS_A4186, grcA, fldA, ydbK, fldB, pta1, pta2

Subsystem: Pyruvate Metabolism